Relations of Homo sapiens SYT15 in Comparative Toxicogenomics Database, through Pathway Commons

SYT15 is affected by 2,2',5,5'-tetrachlorobiphenyl [PMID 36804509]; Dasatinib [PMID 20579391]; acrylamide [PMID 32763439]; all-trans-retinoic acid [PMID 23724009]; aristolochic acid A [PMID 33212167]; benzo[a]pyrene [PMID 27901495]; bisphenol A [PMID 25181051, 27685785]; folic acid [PMID 21867686]; sodium arsenite [PMID 34032870]; sunitinib [PMID 31533062]; thalidomide [PMID 32756504]; tris(2-butoxyethyl) phosphate [PMID 29024780]; urethane [PMID 28818685]; valproic acid [PMID 29154799].